Organism: Homo sapiens
Source: PhosphoSitePlus regulatory sites

Modified sites with a known effect (1):
- T573 phosphorylation: IAKLKRPtALKKVIL | function: molecular association, regulation; intracellular localization | process: cell cycle regulation | protein binding: RHOA (disrupted); KIF23 (induced) | PMID 31314582

Protein: SECISBP2L (SECIS binding protein 2 like)
Protein type: Unknown function
UniProt: Q93073
